Organism: Homo sapiens
Source: DisGeNet, disease

Members (2):
1. AR, MAMLD1

Category: Hypospadias 1, X-Linked